Plec mouse
Organism: Mus musculus
Type: Gene Ontology causal activity model

Activities:
1. activity of Plec [mutant phenotype: PMID 24487589]
   occurs in: skeletal muscle [PMID 24487589]
   part of: skeletal myofibril assembly (part of skeletal muscle fiber development) [PMID 24487589]; intermediate filament organization (part of skeletal muscle fiber development) [PMID 24487589]; sarcomere organization (part of skeletal muscle fiber development) [PMID 24487589]; gene expression [PMID 24487589]
2. activity of Plec [mutant phenotype: PMID 26519478]
   part of: adherens junction organization (part of regulation of vascular permeability; occurs in endothelial cell) [PMID 26519478]; tight junction organization (part of regulation of vascular permeability; occurs in endothelial cell) [PMID 26519478]; cellular response to mechanical stimulus (part of regulation of vascular permeability; occurs in endothelial cell) [PMID 26519478]; intermediate filament organization (part of regulation of vascular permeability; occurs in endothelial cell) [PMID 26519478]; actomyosin contractile ring assembly actin filament organization (part of actin filament organization (part of regulation of vascular permeability; occurs in endothelial cell); occurs in endothelial cell) [PMID 26519478]
3. activity of Plec [mutant phenotype: PMID 9808630]
   part of: actin cytoskeleton organization (part of cellular response to stimulus) [PMID 9808630]; cell motility (part of cellular response to stimulus) [PMID 9808630]; cellular response to fluid shear stress [PMID 9808630]; cell morphogenesis (part of cellular response to stimulus) [PMID 9808630]
4. activity of Plec [mutant phenotype: PMID 16344482]
   part of: actin cytoskeleton organization [PMID 16344482]; fibroblast migration [PMID 16344482]; T cell chemotaxis [PMID 16344482]; leukocyte migration involved in immune response [PMID 16344482]
5. activity of Plec [mutant phenotype: PMID 17606998]
   part of: multicellular organism growth [PMID 17606998]; response to food [PMID 17606998]; establishment of skin barrier (part of skin development) [PMID 17606998]; keratinocyte development (part of skin development) [PMID 17606998]
6. activity of Plec [mutant phenotype: PMID 9389647]
   occurs in: cell periphery [PMID 9389647]
   part of: skin development [PMID 9389647]; skeletal muscle tissue development (part of cardiac muscle cell development) [PMID 9389647]
7. activity of Plec [mutant phenotype: PMID 19625254]
   occurs in: axon [PMID 19625254]; myelin sheath [PMID 19625254]
   part of: myelination in peripheral nervous system [PMID 19625254]
   Motor nerve conduction velocity was found significantly reduced in sciatic nerve from P1c-deficient as well as from conditional knock-out mice. Neural Plectin Isoform (Plectin 1c) Using isoform-specific antibodies, we found P1c to be expressed late in development and to associate with postsynaptic dendrites of central nervous system neurons, motorneurons of spinal cord, sciatic nerve axons, and Schwann cells.
8. identical protein binding, enabled by Plec [direct assay: PMID 22144912]
   occurs in: hemidesmosome [PMID 22144912]; keratinocyte [PMID 22144912]; epidermis [PMID 22144912]
9. activity of Plec [direct assay, mutant phenotype: PMID 23836526]
   occurs in: cytoplasm [PMID 23836526]; Schwann cell [PMID 23836526]
   part of: intermediate filament cytoskeleton organization (part of peripheral nervous system myelin maintenance) [PMID 23836526]
   abrogate the tight association of the dystroglycan complex with the intermediate filament cytoskeleton plectin (P)1 and P1c
10. activity of Plec [mutant phenotype: PMID 26019234]
   occurs in: myofibril [PMID 26019234]
   part of: mitochondrion organization (part of mitochondrion localization (occurs in myofibril); occurs in myofibril) [PMID 26019234]; regulation of ATP citrate synthase activity (part of respiratory electron transport chain (occurs in myofibril); occurs in myofibril) [PMID 26019234]
11. activity of Plec [mutant phenotype: PMID 16608880]
   part of: intracellular protein localization (input Prkag1) [PMID 16608880]; protein-containing complex organization [PMID 16608880]
12. activity of Plec [mutant phenotype: PMID 18490514]
   part of: intermediate filament organization (part of skeletal muscle fiber development) [PMID 18490514]; mitochondrion organization (part of skeletal muscle fiber development) [PMID 18490514]
13. activity of Plec [mutant phenotype: PMID 18541706]
   occurs in: mitochondrial outer membrane [PMID 18541706]
   part of: intermediate filament organization (part of mitochondrion organization) [PMID 18541706]
   primary fibroblasts and myoblasts
14. activity of Dst [direct assay: PMID 19932097]
   occurs in: Z disc (part of striated muscle cell (part of heart)) [PMID 19932097]
   part of: cytoskeleton organization (occurs in striated muscle cell (part of heart)) [PMID 19932097]
15. dystroglycan binding, enabled by Plec [direct assay: PMID 23836526]
   occurs in: cytoplasm [PMID 23836526]; Schwann cell [PMID 23836526]
   β-dystroglycan
16. activity of Plec [mutant phenotype: PMID 25447312]
   part of: keratinocyte differentiation [PMID 25447312]; cellular response to hydrostatic pressure (part of myoblast differentiation) [PMID 25447312]
17. activity of Lama5 [direct assay: PMID 10651091]
   occurs in: basement membrane [PMID 10651091]
18. protein binding, enabled by Plec [physical interaction: PMID 12200133]
   part of: negative regulation of protein kinase activity (input Fer) [PMID 12200133]
19. activity of Plec [direct assay: PMID 17389230]
   occurs in: sarcolemma [PMID 17389230]
   plectins 1 and 1f
20. activity of Plec [direct assay: PMID 17389230]
   occurs in: Z disc [PMID 17389230]
   plectin 1d
21. activity of Plec [mutant phenotype: PMID 19932097]
   part of: gene expression (occurs in striated muscle cell (part of heart); input Dst) [PMID 19932097]
22. activity of Plec [mutant phenotype: PMID 26487297]
   part of: intermediate filament organization (part of nucleus organization) [PMID 26487297]
23. actin filament binding, enabled by Plec [direct assay: PMID 9808630]
24. actin binding, enabled by Plec [direct assay: PMID 10556294]
25. protein binding, enabled by Fer [physical interaction: PMID 12200133]
26. protein binding, enabled by Plec [physical interaction: PMID 15128297, PMID 17389230, PMID 19932097]
27. protein binding, enabled by Vim [physical interaction: PMID 15128297]
28. protein binding, enabled by Plec [physical interaction: PMID 16608880]
   in differentiated mouse myotubes
29. protein binding, enabled by Prkag1 [physical interaction: PMID 16608880]
   in differentiated mouse myotubes
30. protein binding, enabled by Utrn [physical interaction: PMID 17389230]
31. protein binding, enabled by Dmd [physical interaction: PMID 17389230]
32. protein binding, enabled by Dag1 [physical interaction: PMID 17389230]
33. myelination in peripheral nervous system
   is causally upstream of, positive effect (+) step 34 (transmission of nerve impulse) [mutant phenotype: PMID 19625254, PMID 26019234]
34. transmission of nerve impulse
   Motor nerve conduction velocity was found significantly reduced in sciatic nerve from P1c-deficient as well as from conditional knock-out mice. Neural Plectin Isoform (Plectin 1c)
35. protein binding, enabled by Dst [physical interaction: PMID 19932097]
36. protein binding, enabled by Actn2 [physical interaction: PMID 19932097]

Gene products: Actn2, Dag1, Dmd, Dst, Fer, Lama5, Plec, Prkag1, Utrn, Vim